Caption: The α-linolenic acid metabolic pathway in rice under high Cd stress. Diagram depicting changes in leaves versus roots. Enzyme nodes (blue ovals) were influenced by DEGs. Metabolite nodes (green rounded rectangles) represented DEMs. Rectangular nodes denoted individual DEGs or DEMs, partitioned to show relative levels in leaves (left) and roots (right). Node color intensity indicated the degree of significant up- or down-regulation under Cd stress
Paper: The molecular mechanism of the α-linolenic acid metabolism pathway in rice in response to Cd stress. Chupeng Lin, et al. BMC Plant Biol. 2026;26(NA). PMC13097666, F7
Pathway figure: Alpha-linolenic acid metabolic pathway in rice under high Cd stress
